MNXR205640: reaction in the MetaNetX namespace

Reaction: H2O2 + N-hydroxynaphthalen-1-amine = O2 + 1-naphthylamine + H2O
Mass and charge balanced.

The same reaction in each source database:
- VMH HMR_7087: Hydrogen peroxide + N-Hydroxy-1-Aminonaphthalene => Water + O2 + 1-Naphthylamine
